Variant codes:

-1 = no known pheromones of enterococcal type can be identified in a genome
1 = Putative cAM373-type pheromone precursor lipoprotein is present in an organism
2 = Putative cAD1-type pheromone precursor lipoprotein is present in an organism
3 = both putative lipoprotein precursors are present in an organism

The known enterococcal sex pheromones (cAD1, cPD1, cCF10, cAM373, and cOB1) and related inhibitors are all relatively hydrophobic, linear octa- or heptapeptides that are active at nanomolar concentrations (reviewed in Clewell, 1993; 1999; Wirth, 1994; Dunny and Leonard, 1997). For example, pheromone cAD1 is an octapeptide with the sequence LFSLVLAG.

The observation that Enterococcus faecalis strains containing certain plasmids give rise to bacterial aggregates when mixed with plasmid-free cells led to the discovery of bacterial sex pheromones (Dunny et al., 1978). These small linear peptide molecules act as signals that facilitate the conjugative transfer of a specific category of plasmids referred to as pheromone- responsive plasmids. Pheromones secreted by plasmid-free cells can induce a process in which plasmid-containing cells become activated for both adherence to potential recipients (those that produced and secreted the pheromone) and plasmid transfer. Once a recipient cell acquires a given plasmid, the corresponding pheromone is no longer detected in the culture supernatant of the transconjugant because of ‘shutdown’ or ‘masking’ of the endogenous peptide (although pheromones specific for unrelated plasmids continue to be secreted). The newly resident plasmid encodes and directs the production of a small peptide that is somewhat similar to its cognate pheromone but acts as a competitive inhibitor. Uptake of pheromones is mediated by Pheromone binding protein TraC/PrgZ, which recruits chromosomal oligopeptide Opp transport system (Leonard, et al., 1996).

With the recent availability of enterococcal genome sequence data, it was noted that a pheromone peptide is encoded as a part of the signal sequences of precursors of certain lipoproteins (An & Clewell. 2002.). In most cases, the signal sequences correspond to 21- or 22-amino-acid segments, with the last 7 or 8 residues representing the specific pheromone. Typical lipoprotein signal peptidase target sites are appropriately located such that cleavage results in separation of the signal sequence, which in turn needs only to be processed at a second location seven or eight residues from the other processing site to generate a mature pheromone peptide. The former process is believed to be catalyzed by Signal peptidase II, the later – by metalloprotease Eep (An & Clewell, 2002). It is not known if there is a functional relationship between the activity of the putative lipoproteins and the pheromone component of their precursor structures or whether the lipoprotein connection is simply fortuitous.

Pheromone-responding plasmids are highly transmissible between strains of E. faecalis and are believed to contribute to the horizontal dissemination of antibiotic resistance genes (Clewell, 1990) and virulence factors such as cytolysin (Gilmore etal., 1994) and adhesins (Hirt et al., 2000; Rozdzinski et al., 2001). Biosynthesis of plasmid-encoded hemolysin and aggregation substance, induced by pheromones have been shown to contribute to virulence (e.g., Sussmuth et al., 2000). Aggregation substance Asa1/PrgB has two RGD motifs that may be responsible for the ability of plasmid-carrying cells to attach to porcine renal kidney epithelial cells (Kreft et al., 1992).

Surprisingly, the E. faecalis pheromone-responsive plasmid pAM373 (De Boever et al., 2000), has the unusual ability to respond not only to a specific E. faecalis peptide, cAM373, but also to similar peptides secreted by the non-enterococcal species: Streptococcus gordonii and Staphylococcus aureus (Clewell et al., 1985). The staphylococcal peptide has been identified – AIFILAA (Nakayama et al., 1996) and differs from the enterococcal cAM373 peptide by only one amino acid – an alanine rather than a serine at the carboxyl-terminus. Furthermore, orthologs of the Putative pheromone cAM373 precursor lipoprotein CamS are evident in the genomes of many Bacilli, Listeria, Thermoanaerobacter, Lactobacilli, etc. (Flannagan & Clewell, 2002). Although it is not known whether the peptides produced by different genera actually represent sex pheromones significant to these organisms, it is conceivable that they could play a role in the acquisition of pAM373 and related plasmids from enterococci, contributing to cross-species spread of antibiotic-resistance factors.

References

1. An F.Y. and Don B. Clewell. 2002. Identification of the cAD1 Sex Pheromone Precursor in Enterococcus faecalis. Journal of Bacteriology, 184(7): 1880-1887
2. An FY, Sulavik MC, Clewell DB. 1999. Identification and characterization of a determinant (Eep) on the Enterococcus faecalis chromosome that is involved in production of the peptide sex pheromone cAD1. J Bacteriol, 181(19):5915-21
3. Don B. Clewell, Linda T. Pontius, Florence Y. An, et al. 1990. Nucleotide sequence of the sex pheromone inhibitor (iAD1) determinant ofEnterococcus faecalis conjugative plasmid pAD1. Volume 24, Issue 2, September 1990, Pages 156-161
4. Flannagan SE, Clewell DB. 2002. Identification and characterization of genes encoding sex pheromone cAM373 activity in Enterococcus faecalis and Staphylococcus aureus. Mol Microbiol, 44(3):803-17
5. Kreft, R Marre, U Schramm and R Wirth. 1992. Aggregation substance of Enterococcus faecalis mediates adhesion to cultured renal tubular cells. Infect Immun, 60(1): 25-30
6. Leonard, B. A. B., A. Podbielski, P. J. Hedberg, and G. M. Dunny. 1996. Enterococcus faecalis pheromone binding protein, PrgZ, recruits a chromosomal oligopeptide permease system to import sex pheromone cCF10 for induction of conjugation. Proc. Natl. Acad. Sci. USA 93:260-264
7. Shuhei Fujimoto, and Don B. Clewell. 1998. Regulation of the pAD1 sex pheromone response of Enterococcus faecalis by direct interaction between the cAD1 peptide mating signal and the negatively regulating, DNA-binding TraA protein. Vol. 95, Issue 11, 6430-6435
8. Sussmuth S., Muscholl-Silberhorn A., Wirth R., Susa M., Marre R., and Eva Rozdzinski. 2000. Aggregation Substance Promotes Adherence, Phagocytosis, and Intracellular Survival of Enterococcus faecalis within Human Macrophages and Suppresses Respiratory Burst. Infection and Immunity, 68(9):4900-4906
9. Tanimoto, K., F. Y. An, and D. B. Clewell. 1993. Characterization of the traC determinant of the Enterococcus faecalis hemolysin-bacteriocin plasmid pAD1: binding of sex pheromone. J. Bacteriol. 175:5260-5264.
10. Wirth R. 1994. The sex pheromone system of Enterococcus faecalis. More than just a plasmid-collection mechanism? Eur. J. Biochem. 222, 235-246###############################
LITERATURE

Literature:
Enterococcal Sex Pheromones: Evolutionary Pathways to Complex, Two-Signal Systems. Dunny GM Journal of bacteriology 2016 Jun 1, PMID 27021562

These are the curators' notes on the SEED subsystem Sex pheromones in Enterococcus faecalis and other Firmicutes.